Gene network analysis of clusters 3, 5, 6, and 7 upregulated by DA and exhibiting upregulation of HIV transcripts
Distinct roles of dopamine receptors in HIV latency reversal in a myeloid cell model. Liana V. Basova, et al. Front Immunol. 2026 May 28;17(NA). PMC13253437, F6

Gene network analysis of clusters 3, 5, 6, and 7 upregulated by DA and exhibiting upregulation of HIV transcripts. Gene network visualization for (A) cluster 3 expressed by all conditions, (B) cluster 5 expressed by all conditions, (C) cluster 6 expressed by all conditions, and (D) cluster 7 expressed only by DA stimulation. Nodes represent genes expressed in assigned clusters. Shades of red indicate levels of upregulation and shades of blue represent downregulation (−3.5- to 3.5-fold). Square shapes indicate significance (p < 0.05). Genes are connected based on pathway (light red connectors), genetic interactions (green connectors), co-expression (pink connectors), and physical interactions (blue connectors)

Text mining of the figure suggests these Homo sapiens genes: CC2D2A, SH3PXD2A, DCAF6, NEDD9, ZNF292, CAV3, BTD, ITGAL, HIPK2, BNIP3L, PHF21A, PLEKHA2, PAM, CD36, METTL9, AHNAK, ANTXR2, NREP, ANXA1, P4HA1, CALR, GPNMB, CENPE, ARHGAP24, TYROBP, DMXL2, MAML2, RALGAPA2, PTPRC, MANF, CDC42EP3, HCK, ICAM1, LGALS1, LPXN, SERPINB2, CD93, SLC6A6, PLA2G7, MGAM, KYNU, SLC5A3, FBXL13, F3, RUNX2, TPSAB1, ANKUB1, TREM2, NEGR1, INSYN2B, SUCNR1, RNASE3, S100A12, CTSD, VEGFA, CENPF, BASP1, SRGN, INPP4B, NCF4, RNASE2, CAPG, CD63, SH3GLB1, UBC, GPATCH2, SMARCB1, CDA, ZC3H3, TPR, IARS2, ZNHIT6, SH3BGRL3, ICE1, H2BC12, H2BC5, WDR3, ASPM
